Chemokine Receptor CCR8 Is Required for Lipopolysaccharide-Triggered Cytokine Production in Mouse Peritoneal Macrophages
Chemokine Receptor CCR8 Is Required for Lipopolysaccharide-Triggered Cytokine Production in Mouse Peritoneal Macrophages. Tomoyuki Oshio, et al. PLoS One. 2014;9(4):e94445. PMC3979852, F8

LPS triggers TLR4 signaling and induces NF-κB and MAPK activation, possibly together with CCR8 activation, which results in the production of TNF-α, IL-6, and IL-10. CCR8 is required for full activation of both signaling pathways. Production of IL-6 and TNF-α involves both the NF-κB and MAPK pathways. IL-10 production is largely dependent on the JNK pathway and is mediated by CCR8 activation. In addition to the antagonistic effect on CCR8, possible sites of action of R243 are indicated.

Candidate Homo sapiens genes, from OCR of the figure and alias matching: CCL1, CCR8, TLR4
